Text mining of the figure suggests these Homo sapiens genes: IL6, LIF, LIFR

Caption: The Jak/STAT signaling pathway. Signal activation occurs through binding of IL-6, CT-1, or LIF. Increased gene expression occurs after STAT is phosphorylated, dimerizes, and translocates to the nucleus. Inhibitory steps include the SOCS, SHP2, PIAS, and elongin proteins.
Paper: Proinflammatory Stem Cell Signaling in Cardiac Ischemia. Jeremy L. Herrmann, et al. Antioxid Redox Signal. 2009 Aug;11(8):1883-1896. PMC2872207, FIG. 3
Pathway figure: Jak/STAT signaling pathway
